A KEGG ortholog group

Reactions catalysed:
  Dimethyl sulfide + Oxygen + NADH + H+ <=> Methanethiol + Formaldehyde + NAD+ + H2O (R09786)

Pathways:
  Sulfur metabolism (map00920)
  Metabolic pathways (map01100)
  Microbial metabolism in diverse environments (map01120)

Functional classification:
  Enzymes > 1. Oxidoreductases > 1.14  Acting on paired donors, with incorporation or reduction of molecular oxygen > 1.14.13  With NADH or NADPH as one donor, and incorporation of one atom of oxygen into the other donor > 1.14.13.131  dissimilatory dimethyl sulfide monooxygenase

The ortholog described above: dimethyl-sulfide monooxygenase
KEGG ortholog K16967
Symbol: dmoA
EC: 1.14.13.131

Cross-references:
  GO: 0018633

References:
  Boden R et al. Purification and characterization of dimethylsulfide monooxygenase from Hyphomicrobium sulfonivorans. J Bacteriol 193:1250-8 (2011) doi:10.1128/JB.00977-10
